Causal activity model. Organism: Mus musculus.

1. activity of Ctcf [PMID 28846746]
   occurs in: heart [PMID 28846746]
   is causally upstream of or within gene expression [PMID 28846746]

2. activity of Ctcf [PMID 28846746]
   occurs in: cardiac muscle cell [PMID 28846746]
   is causally upstream of or within mitochondrion organization [PMID 28846746]

3. activity of Ctcf [PMID 28846746]
   is causally upstream of or within in utero embryonic development [PMID 28846746]

4. activity of Ctcf [PMID 28846746]
   is causally upstream of or within cardiac muscle cell development [PMID 28846746]

5. activity of Ctcf [PMID 28846746]
   is causally upstream of or within heart development [PMID 28846746]

6. activity of Ctcf [PMID 28846746]
   is causally upstream of or within cardiac muscle cell differentiation [PMID 28846746]

7. activity of Ctcf [PMID 28846746]
   is causally upstream of or within chromatin organization [PMID 28846746]

Gene products: Ctcf

Model: Ctcf mouse PMID:28846746